AGE/RAGE pathway
Organism: Homo sapiens. WikiPathways WP2324.
Classified as: receptor for advanced glycation end-products signaling pathway

Advanced glycation end products (AGEs) are heterogeneous group of non-enzymatic malliard reaction products of aldose sugar with proteins and lipids. Formation of AGEs is an indicator of one of the many chemical modifications of proteins and DNA that occur within the biological systems. Research over past two decades have implicated the role of AGEs in most of the age-related diseases like Alzheimer's disease, cancer, cardiovascular disease, diabetes, renal disorders, hypertension, stroke, visual impairment and skin disorders. AGEs also modify the skin collagen and accelerates the aging process. In diabetic patients, AGE formation occurs in large scale and manifests with clinical symptoms such as cataract, atherosclerosis, nephropathy and neuropathy.

AGEs are known to bind with different cell surface receptors such as receptor for advanced glycation end products (RAGE), dolichyldiphosphooligosaccharide-protein glycosyltransferase (AGE-R1), protein kinase C substrate, 80KH phosphoprotein (AGE-R2), galectin-3 (AGE-R3), and class A macrophage scavenger receptor types I and II.  RAGE, is the well-studied receptor for AGEs and the signaling events mediated by others are either not been identified or are considered as negative regulators of RAGE signaling. RAGE is an integral membrane protein of the immunoglobulin superfamily. RAGE is constituted of an extracellular domain, a transmembrane domain and a short cytoplasmic domain. RAGE is expressed in a wide range of tissues such as lung, heart, kidney, brain, skeletal muscles, and in different types of cells including endothelial cells, macrophages/monocytes, neutrophils, and lymphocytes. Besides AGEs, RAGE also mediate the effects of its other extracellular ligands namely extracellular high mobility group box-1 (HMGB1), S100 family of calcium binding proteins and amyloid-beta peptide, among many others. Although a large number of advanced glycation end products have been identified in humans, AGE/RAGE signaling ex-vivo is mostly studied using the AGEs such as AGE-modified albumin, N(6)(carboxymethyl)lysine, N(6)(carboxyethyl)lysine and pentosidine.

The signaling events mediated by RAGE are complex due to the diversity of its ligands and their effects in different cell types. Homodimerization of RAGE has been identified to be essential for RAGE signaling. Depending on the intensity and duration of RAGE ligation, specific signaling modules such as ERK1/2, p38 MAPK, CDC42/RAC, SAPK/JNK and NF-κB has been shown to be regulated in different cell types. AGEs have been shown to induce the formation of complexes containing RAGE with DIAPH1, SRC/IRS1/PKC-alpha, TIRAP/MYD88/IRAK4 and RHOA. RAGE-DIAPH1 interaction is required for the activation of RAC1/CDC42 pathway leading to neurite outgrowth and regulation of cytoskeleton.Activation of PKC-alpha through RAGE/SRC/IRS1/PKC-alpha by AGEs has been suggested as a mechanism of insulin resistance in skeletal muscle cells. RAGE also shares the adaptor molecules such as TIRAP, MYD88 and IRAK4 of toll-like receptors and induce the activation of AKT, p38MAPK and NFKB pathways. AGEs have also been shown to induce the formation of complex between RAGE and RHOA. RHOA/ROCK dependent phosphorylation of ezrin/radixin/moesin (ERM) is required for the regulation of gap formation and actin reorganization, and thereby endothelial permeability. However, in tubular cells, AGEs inhibit phosphorylation of ERMs leading to inhibition of tubulogenesis. Similarly, AKT have been shown to be activated by AGEs and induce proliferation of primary acute myeloid leukemia (AML) cells where as phosphorylation of AKT is shown to be inhibited in podocytes leading to FOXO4 activation and apoptosis. The major component of AGE/RAGE signaling is the oxidative stress induced pathways. AGEs induce the oxidative stress through the activation of NADPH oxidases. Increased intracellular oxidative stress leads to stimulation of PKC and ERK1/2, resulting in the translocation and activation of NF-κB and subsequent up regulation of NF-κB dependent genes which ultimately produce deleterious effects to cells. 
Please access this pathway at NetSlim database.

Proteins on this pathway have targeted assays available via the CPTAC Assay Portal

Steps of the pathway:
- DDOST -> EGFR {P} (Rai et al., 2012 have also shown that DIAPH1 is required for RAGE signaling induced by S100B, a non-AGE ligand of RAGE.)
- DDOST -> Internalization (with MSR1 (itself promoted by INSR), LGALS3; dashed line)
- PIP2 -> PLA2G4A {P} (dashed line)
- PIP2 -> DAG (promoted by PLC; dashed line)
- PLA2G4A {P} -> Arachidonic acid (dashed line; In both LLC-PK1 and HK2 cells)
- Arachidonic acid -| Na+ K+ ATPase (dashed line)
- Arachidonic acid -> NOX (dashed line)
- Arachidonic acid -> Neutrophil (dashed line)
- NOX -> ROS (dashed line)
- ROS -> SOD1 (dashed line)
- ROS -> (IKBKB {P}, CHUK {P}) + SP1 (dashed line)
- ROS -> MAPK14 {P} + (MAPK9 {P}, MAPK8 {P}) + (MAPK3 {P}, MAPK1 {P}) (dashed line)
- SOD1 -> H2O2 (dashed line)
- H2O2 -> Mitochondrial (dashed line)
- MAPK14 {P} -> ROCK1 {P} + (CASP3, CASP8, CASP9) + JUN {P} + ALPL (dashed line)
- MAPK14 {P} -> (SMAD3 {P}, SMAD2 {P}) (dashed line)
- MAPK14 {P} -> ATF2 {P} (dashed line)
- ROCK1 {P} -> MSN {P}
- MSN {P} -> Rearrangement of the actin cytoskeleton (with EZR {deP, P}; dashed line)
- (SMAD3 {P}, SMAD2 {P}) -> (SMAD3 {P}, SMAD2 {P}) (dashed line)
- DAG -> PRKCA {P} (dashed line)
- DIAPH1 -> RAC1 {Gg, GTP} (dashed line)
- DIAPH1 -> CDC42 {GTP} (dashed line)
- RAC1 {Gg, GTP} -> NCF1 {P} (dashed line)
- RAC1 {Gg, GTP} -> Neurite (with CDC42 {GTP}; dashed line)
- SHC1 {P} -> HRAS (INHBB) {GTP} (dashed line)
- HRAS (INHBB) {GTP} -> RAF1 {P} (dashed line)
- RAF1 {P} -> MAP2K1 {P} (dashed line)
- MAP2K1 {P} -> MAPK1 {P} (dashed line)
- Ca2+ -> PRKCB (dashed line)
- PRKCB -> NCF1 {P} (dashed line)
- RHOA {GTP} -> ROCK1 {P} (dashed line)
- NOS3 -> Endothelial cell (dashed line)
- IRAK4 -> MAPK14 {P} + AKT1 {deP, P} (dashed line)
- PRKCZ -> AGER {P}
- IKBKB {P} -> NFKBIA {P, Ub} (dashed line)
- NFKBIA {P, Ub} -> RELA {P}
- NFKBIA {P, Ub} -> NFKB1 {P}
- RELA {P} -> RELA {P} (dashed line)
- NFKB1 {P} -> NFKB1 {P} (dashed line)
- NOS2 -> NO (dashed line)
- NO -> (CASP3, CASP8, CASP9) (dashed line)
- (CASP3, CASP8, CASP9) -> Apoptosis in (dashed line)
- STAT5A {P} <-> STAT5B {P} (with JAK2 {P}; dashed line)
- STAT5A {P} -> Renal cellular hypertrophy (dashed line)
- CYCS [mitochondria] -> CYCS (dashed line)
- CYCS -> (CASP3, CASP8, CASP9) (dashed line)
- MT [mitochondria] => CY
- Degradation cleaves NFKBIA {P, Ub} (dashed line)
- AKT1 {deP, P} -> FOXO1 {deP} (dashed line)
- AKT1 {deP, P} -> FOXO4 (dashed line)
- AKT1 {deP, P} -> Cell proliferation (dashed line)
- FOXO1 {deP} -> FOXO1 (dashed line)
- FOXO4 -> FOXO4 (dashed line)
- FOXO4 -> Apoptosis in (dashed line)
- (MAPK3 {P}, MAPK1 {P}) -> (SMAD3 {P}, SMAD2 {P}) (dashed line)
- (MAPK3 {P}, MAPK1 {P}) -> ATF2 {P} (dashed line)
- (MAPK3 {P}, MAPK1 {P}) -> HIF1A (dashed line)
- HIF1A -> HIF1A (dashed line)
- (MAPK9 {P}, MAPK8 {P}) -> (CASP3, CASP8, CASP9) (dashed line)
- (MAPK9 {P}, MAPK8 {P}) -> ATF2 {P} + JUN {P} (dashed line)
- EZR {deP, P} -> Inhibition of (dashed line)
- SP1 -> SP1 (dashed line)
- ALPL -> Osteogenic (dashed line)
- SRC {P} -> SRC {P}
- SRC {P} -> ROS (dashed line)

Also drawn, without a connecting line: IRS1; PRKCD {P}; MYD88; CHUK {P}; Protein; MAPK8 {P}; MAPK3 {P}; MAPK9 {P}; CASP3; SMAD2 {P}; CASP8; SMAD3 {P}; CASP9

Gene products (67): MAPK9, SMAD3, MAPK3, STAT5B, IKBKB, AGER, CDC42, RAC1, RHOA, CASP3, IRS1, PRKCA, MYD88, IRAK4, MSN, TIRAP, ROCK1, INHBB, SRC, MAPK1, FOXO1, SP1, NFKB1, RELA, AKT1, MAPK14, MAPK8, FOXO4, JAK2, STAT1, STAT3, CHUK, CASP8, NFKBIA, SMAD2, DIAPH1, PLA2G4A, ATF2, JUN, CASP9, MAP2K1, RAF1, ALPL, NCF1, STAT5A, NOS2, NOS3, PRKCB, PRKCZ, CEL, CYCS, SOD1, SHC1, EGFR, DDOST, MSR1, INS, INSR, HIF1A, EZR, LGALS3, PRKCD, MMP2, MMP14, MMP13, MMP9, MMP7

Diagram labels: Prostaglandin E2; Released from; Placenta and; gestational membranes; Chondrocytes; and; LEGEND; AGE removal; Protein; Small molecules; Protein-protein interaction (PPI); burst; Dissociation of PPI; Leads to; increased; Dephosphorylation; permeability; Transport; transition; Induced catalysis; dysfunctions; Enzyme complex or; Enzyme; specific component unknown; Proteins activated (identified by assays); Mitogeneis in NRK-49F cells; Cytoplasm; Nucleus; Mitochondria; Phosphorylated state; deP; Dephosphrylated state; Ubiquitinated state; Geranylgeranylated state; TGF-beta; independent; outgrowth; Regulation of; cytoskeleton; Fibroblasts; Osteoblasts; Retinal pericytes; INS-1 cells; T-cells; Neuroblastoma cells; tubulogenesis of; Renal proximal tubular cells; proximal tubule cells; Microglial cells; Podocytes; Calcification of smooth muscle cells; Tubular epithelium myofibroblast transition; Increase in monolayer permeability; Dissolution of gap junctions in human hepatoma cells; Formation of F-actin stress fibers; differentiation; Inhibition of proliferation and migration of; of VSMCs; Monocyte adhesion to retinal endothelial cells; Endothelial cell permeability; bone marrow mesenchymal stem cells
References:
- Alikhani Z et al. (2005) Advanced glycation end products enhance expression of pro-apoptotic genes and stimulate fibroblast apoptosis through cytoplasmic and mitochondrial pathways. J Biol Chem. PMID 15590648
- Li JH et al. (2004) Advanced glycation end products induce tubular epithelial-myofibroblast transition through the RAGE-ERK1/2 MAP kinase signaling pathway. Am J Pathol. PMID 15039226
- Sakaguchi M et al. (2011) TIRAP, an adaptor protein for TLR2/4, transduces a signal from RAGE phosphorylated upon ligand binding. PLoS One. PMID 21829704
- Lin FL et al. (2010) Advanced glycation end products down-regulate gap junctions in human hepatoma SKHep 1 cells via the activation of Src-dependent ERK1/2 and JNK/SAPK/AP1 signaling pathways. J Agric Food Chem. PMID 20681653
- Mamputu JC et al. (2004) Advanced glycation end-products increase monocyte adhesion to retinal endothelial cells through vascular endothelial growth factor-induced ICAM-1 expression: inhibitory effect of antioxidants. J Leukoc Biol. PMID 15020646